mevalonolactone
Bos taurus, Comparative Toxicogenomics Database, MeSH C015367

Mevalonolactone results in increased farnesylation of protein:
- GNGT1 (PMID 2217200)
